2,5-dimethylphenol
Homo sapiens, Comparative Toxicogenomics Database, MeSH C511844

Effects on cell and tissue processes:
- 2,5-dimethylphenol results in increased negative regulation of cell population proliferation, in PC-3 Cells (PMID 27310574)
- 1-(2-(3-(4-methoxyphenyl)propoxy)-4-methoxyphenylethyl)-1H-imidazole inhibits the reaction [2,5-dimethylphenol results in increased positive regulation of calcium ion transport into cytosol], in PC-3 Cells (PMID 27310574)
- 1-(6-((3-methoxyestra-1,3,5(10)-trien-17-yl)amino)hexyl)-1H-pyrrole-2,5-dione inhibits the reaction [2,5-dimethylphenol results in increased positive regulation of calcium ion transport into cytosol], in PC-3 Cells (PMID 27310574)
- 2,5-dimethylphenol results in increased positive regulation of calcium ion transport into cytosol, in PC-3 Cells (PMID 27310574)
- bisindolylmaleimide I inhibits the reaction [2,5-dimethylphenol results in increased positive regulation of calcium ion transport into cytosol], in PC-3 Cells (PMID 27310574)
- Econazole inhibits the reaction [2,5-dimethylphenol results in increased positive regulation of calcium ion transport into cytosol], in PC-3 Cells (PMID 27310574)
- Nifedipine inhibits the reaction [2,5-dimethylphenol results in increased positive regulation of calcium ion transport into cytosol], in PC-3 Cells (PMID 27310574)
- 2,5-dimethylphenol results in increased positive regulation of cell death, in PC-3 Cells (PMID 27310574)
- 1-(2-(3-(4-methoxyphenyl)propoxy)-4-methoxyphenylethyl)-1H-imidazole inhibits the reaction [2,5-dimethylphenol results in increased positive regulation of release of sequestered calcium ion into cytosol], in PC-3 Cells (PMID 27310574)
- 1-(6-((3-methoxyestra-1,3,5(10)-trien-17-yl)amino)hexyl)-1H-pyrrole-2,5-dione inhibits the reaction [2,5-dimethylphenol results in increased positive regulation of release of sequestered calcium ion into cytosol], in PC-3 Cells (PMID 27310574)
- 2,5-dimethylphenol results in increased positive regulation of release of sequestered calcium ion into cytosol, in PC-3 Cells (PMID 27310574)
- bisindolylmaleimide I inhibits the reaction [2,5-dimethylphenol results in increased positive regulation of release of sequestered calcium ion into cytosol], in PC-3 Cells (PMID 27310574)
- Econazole inhibits the reaction [2,5-dimethylphenol results in increased positive regulation of release of sequestered calcium ion into cytosol], in PC-3 Cells (PMID 27310574)
- Nifedipine inhibits the reaction [2,5-dimethylphenol results in increased positive regulation of release of sequestered calcium ion into cytosol], in PC-3 Cells (PMID 27310574)
